Caption: (A) Dynamics of the motility machineries and their associated regulators during the reversal cycle. MglA (Red circle) is recruited by RomR (Blue circle) to the leading cell pole where it activates A- motility (Agl/Glt, T-shapes) and S-motility (Type-IV pili) at least partially through AglZ and FrzS, respectively (Crimson and Brown circles). At the lagging cell pole, MglB (green circle) co-localizes with RomR and FrzS where it prevents MglA accumulation by activating GTP hydrolysis by MglA. Frz signaling provokes the concerted polarity switching of MglA and MglB to opposite poles, allowing A- and S-motility activation at the new leading and movement in the opposite direction. (B) Genetic control of the reversal cycle. Schematic of the regulation cascade compiled from previous works. Frz signaling is thought to promote a phosphorylation cascade that activates reversals. In more details, activation of the FrzCD receptor by unknown signals activates the auto-phosphorylation of the FrzE kinase through the FrzA CheW-like protein. The exact function of FrzB, another CheW-like protein, is unknown, contrarily to FrzA it is not absolutely essential for the activation of FrzE. FrzE then transfers a phosphoryl group to up to three response regulator proteins, its cognate receiver domain (FrzERR), the FrzZ protein, a fusion of two RR domains, and the N-terminal RomR receiver domain. The outcome of these phosphorylation events is unknown but the phosphorylated output(s) is thought to interact directly with the polarity proteins and provoke their re-localization to opposite poles. Plain arrows indicate established interactions and dotted arrows indicate suspected interactions. The protein color code applies throughout the manuscript.
Paper: Evolution and Design Governing Signal Precision and Amplification in a Bacterial Chemosensory Pathway. Mathilde Guzzo, et al. PLoS Genet. 2015 Aug;11(8):e1005460. PMC4546325, F1
Pathway figure: Evolution and Design Governing Signal Precision and Amplification in a Bacterial Chemosensory Pathway
